MNXR113413: N-hydroxy-L-isoleucine,[reduced NADPH---hemoprotein reductase]:oxygen oxidoreductase (N-hydroxylating)

Reaction: N,N-dihydroxy-L-isoleucine + [Oxidized NADPH---hemoprotein reductase] + H2O = N-hydroxy-L-isoleucine + [Reduced NADPH---hemoprotein reductase] + O2
Not balanced or not checked.
Compounds:
- N,N-dihydroxy-L-isoleucine (MNXM3056; chebi:61133), C6H12NO4, charge -1, SMILES CC[C@H](C)[C@@H](C(=O)[O-])N(O)O
- [Oxidized NADPH---hemoprotein reductase] (MNXM729103; keggC:C03161)
- H2O (WATER; mnx:WATER), H2O, charge 0, SMILES [H]O[H]
- N-hydroxy-L-isoleucine (MNXM3068; chebi:61131), C6H12NO3, charge -1, SMILES CC[C@H](C)[C@H](NO)C(=O)[O-]
- [Reduced NADPH---hemoprotein reductase] (MNXM728239; keggC:C03024)
- O2 (MNXM735438; chebi:15379), O2, charge 0, SMILES O=O
EC numbers: 1.14.14.38 (valine N-monooxygenase); 1.14.14.39 (isoleucine N-monooxygenase)

The same reaction in each source database:
- KEGG R10028 (N-hydroxy-L-isoleucine,[reduced NADPH---hemoprotein reductase]:oxygen oxidoreductase (N-hydroxylating)): N-Hydroxy-L-isoleucine + Oxygen + [Reduced NADPH---hemoprotein reductase] <=> N,N-Dihydroxy-L-isoleucine + [Oxidized NADPH---hemoprotein reductase] + H2O
